Compound: 3beta-Hydroxypregn-5-en-20-one sulfate
KEGG compound C18044
Also called: Pregnenolone sulfate

## Properties
- Formula: C21H32O5S
- Exact mass: 396.1970
- Mol weight: 396.54

## Reactions
- Pregnenolone + Sulfate <=> 3beta-Hydroxypregn-5-en-20-one sulfate + H2O (R08942, EC 3.1.6.2)
- Pregnenolone + 3'-Phosphoadenylyl sulfate <=> 3beta-Hydroxypregn-5-en-20-one sulfate + Adenosine 3',5'-bisphosphate (R08978, EC 2.8.2.14, 2.8.2.2)

## Pathways
- Steroid hormone biosynthesis (map00140)
- Metabolic pathways (map01100)

## Classification
- Lipids > ST  Sterol lipids > ST05 Steroid conjugates > ST0502 Sulfates

## Cross-references
- CAS: 1247-64-9
- PubChem: 96024264
- ChEBI: 35420
- LIPIDMAPS: LMST05020014
- PDB-CCD: A8W[PDBj]
- J-GLOBAL: J468.821J
